Possible Homo sapiens genes, matched automatically to the figure's text: JAK1, JAK3, BAD, CDC25A

Caption: Binding of IL-7 causes dimerization of its receptor chains and activation of the receptor–associated JAK1 and JAK3. JAKs in turn phosphorylate receptor docking sites for STAT5, leading to the transcription factor’s phosphorylation, dimerization and nuclear translocation, perhaps inducing novel gene products that promote survival (X, Y). Other signaling pathways that may stem directly or indirectly (X) from the IL-7 receptor include the PI3K/AKT pathway which inhibits apoptotic proteins and the cell cycle inhibitor, p27kip1, and promotes glucose uptake through the glucose transporter, GLUT1. Unknown signaling pathways (X) also regulate the activity of the stress kinase, p38 MAPK. Down-regulation of p38 MAPK leads to the stable expression of Cdc25A, the activator of cdk/cyclin complexes that promotes proliferation and gene expression likely through activation of the E2F transcription factors. Expression of the survival protein, BCL-2, is up-regulated by IL-7, perhaps through STAT5 activity, but more likely through unknown transcriptional activity (Z). T-cell proliferation in response to IL-7 thus requires signals that drive cell cycle progression but also provide survival signals that prevent apoptosis and produce energy to support cell division.
Paper: INTERLINKING INTERLEUKIN-7. Christina Kittipatarin, et al. Cytokine. ;39(1):75-83. PMC2040031, Figure 1
Pathway figure: INTERLINKING INTERLEUKIN-7
